Dcaf5, Smarcb1 mouse PMID:38538798
GO-CAM causal activity model. Organism: Mus musculus.

Activities:
1. activity of Dcaf5 [genetic interaction, mutant phenotype: PMID 38538798]
   is causally upstream of or within protein-containing complex assembly [genetic interaction, mutant phenotype: PMID 38538798]
2. activity of Dcaf5 [mutant phenotype: PMID 38538798]
   is causally upstream of or within protein catabolic process [mutant phenotype: PMID 38538798]
3. activity of Smarcb1 [genetic interaction: PMID 38538798]
   is causally upstream of or within protein-containing complex assembly [genetic interaction: PMID 38538798]
4. activity of Smarcb1 [genetic interaction: PMID 38538798]
   is causally upstream of or within gene expression [genetic interaction: PMID 38538798]

Gene products: Dcaf5, Smarcb1